Target: SLC22A12
Organism: Homo sapiens
Identifier: Q96S37
Protein name: Solute carrier family 22 member 12

Regulation collected from pathway and interaction resources:
HNF1A (Hepatocyte nuclear factor 1-alpha) induces transcription of SLC22A12 [ExTRI, GEREDB, NTNU.Curated; PMID 17855651]
Small molecules without a cited paper, each acts on SLC22A12: 42890, 6253, 657237 [CancerDrugsDB]
Binding partners, no direction known: PDZK1 [HPRD, Lit-BM-17; PMID 14531806]

Intercellular roles and location: cell surface, plasma membrane, receptor, transmembrane, transporter